Drug: Lorvotuzumab mertansine (USAN/INN)
KEGG drug D09927

[Properties]
* Formula: C6504H10074N1758O2004S46
* Exact mass: 146342.7576
* Mol weight: 146433.24
* Type: Peptide Antibody-drug conjugate
* Sequence: (Heavy chain) QVQLVESGGG VVQPGRSLRL SCAASGFTFS SFGMHWVRQA PGKGLEWVAY ISSGSFTIYY ADSVKGRFTI SRDNSKNTLY LQMNSLRAED TAVYYCARMR KGYAMDYWGQ GTLVTVSSAS TKGPSVFPLA PSSKSTSGGT AALGCLVKDY FPEPVTVSWN SGALTSGVHT FPAVLQSSGL YSLSSVVTVP SSSLGTQTYI CNVNHKPSNT KVDKKVEPKS CDKTHTCPPC PAPELLGGPS VFLFPPKPKD TLMISRTPEV TCVVVDVSHE DPEVKFNWYV DGVEVHNAKT KPREEQYNST YRVVSVLTVL HQDWLNGKEY KCKVSNKALP APIEKTISKA KGQPREPQVY TLPPSRDELT KNQVSLTCLV KGFYPSDIAV EWESNGQPEN NYKTTPPVLD SDGSFFLYSK LTVDKSRWQQ GNVFSCSVMH EALHNHYTQK SLSLSPGK (Light chain) DVVMTQSPLS LPVTLGQPAS ISCRSSQIII HSDGNTYLEW FQQRPGQSPR RLIYKVSNRF SGVPDRFSGS GSGTDFTLKI SRVEAEDVGV YYCFQGSHVP HTFGQGTKVE IKRTVAAPSV FIFPPSDEQL KSGTASVVCL LNNFYPREAK VQWKVDNALQ SGNSQESVTE QDSKDSTYSL SSTLTLSKAD YEKHKVYACE VTHQGLSSPV TKSFNRGEC (Disulfide bridge: H22-H96, H145-H201, H262-H322, H368-H426, H227-H'227, H230-H'230, L23-L93, L139-L199, H221-L219)

[Efficacy]
* Antineoplastic

[Targets]
* NCAM1 (CD56)
* TUBB

[Pathways of the targets]
* Cell adhesion molecule (CAM) interaction (hsa04514)
* Gap junction (hsa04540)

[Classification]
* Target-based classification of drugs > Cell surface molecules and ligands > Cell adhesion molecules: Ig superfamiy > CAMs > NCAM1 (CD56)
* Target-based classification of drugs > Not elsewhere classified > Cellular process > Cytoskeleton > TUBB

[Comment]
* See bMertansine

[Cross-references]
* CAS: 1008106-64-6
* PubChem: 124490621
